Regulon: GlcC regulon
Species: Azoarcus sp. EbN1
Database: RegPrecise 3
Biological process: Glycolate utilization
Effector: Glycolate
Regulator family: GntR/Others
Regulator locus tag: ebA4487
Regulog: GlcC - Various betaproteobacteria
Regulator type: Transcription factor
Regulation mode: repressor (activator)
Size: 4 genes in 1 operons
Method: comparative genomics reconstruction; positions are relative to the first gene's start codon

Regulated operons:
Operon glcC-glcD-glcE-glcF
  Site: AGTTGTCAGACAAAT at -130 (score 4.2)
  glcC (ebA4487): Glycolate utilization operon transcriptional regulator, GntR family
  glcD (ebA4490): Glycolate dehydrogenase (EC 1.1.99.14), subunit GlcD
  glcE (ebA4491): Glycolate dehydrogenase (EC 1.1.99.14), FAD-binding subunit GlcE
  glcF (ebA4492): Glycolate dehydrogenase (EC 1.1.99.14), iron-sulfur subunit GlcF
